D-xylonate (cpd26830) in ModelSEED biochemistry

formula C5H9O6, charge -1, mass 166.0; SMILES O=C([O-])[C@H](O)[C@@H](O)[C@H](O)CO; InChIKey QXKAIJAYHKCRRA-FLRLBIABSA-M

Synonyms: (2R,3S,4R)-2,3,4,5-tetrahydroxypentanoate

MetaCyc D-XYLONATE; ChEBI 17746

Formed in:
- H2O + D-Xylonolactone => H+ + D-xylonate (rxn22685, EC 3.1.1.-, 3.1.1.M11)
- H2O + D-Xylono-1,4-lactone => H+ + D-xylonate (rxn27447, EC 3.1.1.68)
- H2O + NAD + D-Xylose => NADH + 2 H+ + D-xylonate (rxn41205)
- D-xylonate [inside] <=> D-xylonate [outside] (rxn42336)
Consumed in:
- D-xylonate => H2O + 2-Dehydro-3-deoxy-D-pentonate (rxn27446, EC 4.2.1.82)